A lipid-related gene of Caenorhabditis elegans (LIPID MAPS Proteome Database).

EC Number: 2.4.-.-
KEGG pathways: Metabolic pathways; N-Glycan biosynthesis
Reactome pathways: Biosynthesis of the N-glycan precursor (dolichol lipid-linked oligosaccharide, LLO) and transfer to a nascent protein
GO function: transferase activity, transferring glycosyl groups (IEA)
GO process: biosynthetic process (IEA)
GO component: integral component of membrane (IEA)
Domains: Glycosyl transferase, family 1

Name of this entry: algn-11, Protein B0361.8 (Caenorhabditis elegans).